N6-Acetyl-N6-hydroxylysine (cpd02456) in ModelSEED biochemistry

formula C8H16N2O4, charge 0, mass 204.0; SMILES CC(=O)N(O)CCCC[C@H]([NH3+])C(=O)[O-]; InChIKey YXKGOSZASIKYPU-ZETCQYMHSA-N

Synonyms: (2S)-6-[acetyl(hydroxy)amino]-2-azaniumylhexanoate; N6-acetyl-N6-hydroxy-L-lysine; N(6)-acetyl-N(6)-hydroxy-L-lysine; N6-Acetyl-N6-hydroxy-L-lysine

KEGG C03955; MetaCyc CPD-961; ChEBI 58122

Formed in:
- Acetyl-CoA + N6-Hydroxy-L-lysine <=> CoA + N6-Acetyl-N6-hydroxylysine (rxn02266, EC 2.3.1.102)
- 4 ADP + Aerobactin => 2 H2O + 4 ATP + Citrate + 2 N6-Acetyl-N6-hydroxylysine (rxn03028, EC 6.3.2.27)
Consumed in:
- 2 H2O + 4 ATP + Citrate + 2 N6-Acetyl-N6-hydroxylysine => 4 ADP + 4 Phosphate + 4 H+ + Aerobactin (rxn06661, EC 6.3.2.27)
- H2O + 2 ATP + Citrate + N6-Acetyl-N6-hydroxylysine <=> 2 ADP + 2 Phosphate + 2 H+ + N1-citryl-N6-acetyl-N6-hydroxy-L-lysine (rxn23346, EC 6.3.2.-)
- H2O + 2 ATP + N6-Acetyl-N6-hydroxylysine + N1-citryl-N6-acetyl-N6-hydroxy-L-lysine <=> 2 ADP + 2 Phosphate + 2 H+ + Aerobactin (rxn23347, EC 6.3.2.-)
- ATP + Citrate + N6-Acetyl-N6-hydroxylysine <=> PPi + AMP + H+ + N1-citryl-N6-acetyl-N6-hydroxy-L-lysine (rxn39999, EC 6.3.2.38)
- ATP + N6-Acetyl-N6-hydroxylysine + N1-citryl-N6-acetyl-N6-hydroxy-L-lysine <=> PPi + AMP + H+ + Aerobactin (rxn40000, EC 6.3.2.39)